Protein: Pklr (pyruvate kinase L/R)
Species: Rattus norvegicus
Database: PhosphoSitePlus regulatory sites
Protein type: Carbohydrate Metabolism - glycolysis and gluconeogenesis; Carbohydrate Metabolism - pyruvate; EC 2.7.1.40; Kinase, other; Nucleotide Metabolism - purine
UniProt: P12928-2

Modified sites with a known effect (2):
- S12 phosphorylation: AGYLRRAsVAQLTQE | function: molecular association, regulation; enzymatic activity, inhibited; protein conformation | protein binding: PKLR iso2 (disrupted) | note: Mutations at position 9 and 10 changed affected enzyme activity and decreased binding of the substrate phoenolpyruvate, but not another substrate ADP. | PMID 19320443; 22878931
- S113 phosphorylation: ATESFATsPLSYRPV | domain PK | function: intracellular localization | note: suppresses glucose production | PMID 31825824
